Tek (MGI:MGI:98664)
Organism: Mus musculus
Type: Gene Ontology causal activity model

Annotated activities:
- Tek acts causally upstream of or within regulation of angiogenesis [mutant phenotype: PMID 9683559]
- Tek acts causally upstream of or within cell-cell adhesion [mutant phenotype: PMID 9683559]
- Tek acts causally upstream of or within regulation of non-canonical NF-kappaB signal transduction [genetic interaction: PMID 20060382]
- Tek acts causally upstream of or within regulation of cell migration [direct assay: PMID 20060382]
- Tek acts causally upstream of or within positive regulation of cell adhesion [mutant phenotype: PMID 15260986]
- Tek acts causally upstream of or within positive regulation of protein import into nucleus [direct assay: PMID 20060382]
- Tek acts causally upstream of or within cell-matrix adhesion [mutant phenotype: PMID 9683559]
- Tek acts causally upstream of or within positive regulation of protein phosphorylation [direct assay: PMID 20060382]
- Tek acts causally upstream of or within positive regulation of peptidyl-serine phosphorylation [genetic interaction: PMID 19409199]
- Tek acts causally upstream of or within angiogenesis [mutant phenotype: PMID 9846489]
- Tek acts causally upstream of or within positive regulation of cytokine production involved in immune response [direct assay: PMID 20060382]
- Tek acts causally upstream of or within hemopoiesis [mutant phenotype: PMID 9846489]
- Tek acts causally upstream of or within negative regulation of apoptotic process [genetic interaction: PMID 19409199]
- Tek has protein binding; input Tnip2 [physical interaction: PMID 20060382]
- Tek has protein binding; input Angpt2 [physical interaction: PMID 9204896]
- Tek has signaling receptor activity [physical interaction: PMID 8980223]
Other statements:
- Tek (located in membrane) [match to sequence model: PMID 8415706]
- Tek (located in perinuclear region of cytoplasm) [direct assay: PMID 20060382]